Metabolic interrelationships of GABA metabolism
Metabolomic Analyses of Vigabatrin (VGB)-Treated Mice: GABA-Transaminase Inhibition Significantly Alters Amino Acid Profiles in Murine Neural and Non-Neural Tissues. Dana C. Walters, et al. Neurochem Int. ;125:151-162. PMC6414070, F1

The major inhibitory neurotransmitter, GABA is produced from glutamic acid (which can interconvert with glutamine (gln)) in a reaction catalyzed by glutamic acid decarboxylase (GAD). Its catabolism is catalyzed by two sequential steps, the first GABA-transaminase (GABA-T), which produces succinic semialdehyde (SSA) that is subsequently oxidized to succinic acid by succinic semialdehyde dehydrogenase (SSADH). GABA-T is the target of vigabatrin (VGB) which results in its irreversible inactivation. A number of intermediates shown to be dysregulated by chronic VGB administration in mice (current study) are also depicted. Carnosine is the L-histidine dipeptide of β-alanine. The production of the GABA analogue, 4-guanidinobutyrate (4-GBA; not measured in this study but shown to be increased in patients with SSADH deficiency ()), is postulated to derive from condensation of GABA with arginine (L-arg) catalyzed by arginine amidinotransferase in the pathway of creatine metabolism (). The cycle of ureagenesis encompasses arginine, citrulline (cit) and ornithine (orn). As well, there is non-mammalian evidence that ornithine can produce glutamic acid in a multistep reaction sequence (). The catabolism of lysine (lys) generates 2-aminoadipic acid (AADA) through the pathway of saccharopine metabolism, ultimately generating glutaryl-CoA and eventually acetyl-CoA. AADA is a 6-carbon homologue of glutamic acid, and its exact mechanism of generation during VGB administration, is unknown.

Text mining of the figure suggests these Homo sapiens genes: ARHGEF12, ALDH5A1, GAD1, ABAT, CALR
